Pathway figure: Cyclophosphamide (CTX)‐mediated immunomodulation on the basis of genes up‐regulated by treatment
Paper: Exploitation of the propulsive force of chemotherapy for improving the response to cancer immunotherapy. Enrico Proietti, et al. Mol Oncol. 2012 Feb;6(1):1-14. PMC5528384, F7
Text mining of the figure suggests these Homo sapiens genes: SRC, SYK, CARD9, BCL10, CXCL2
Text mining of the figure suggests these Mus musculus genes: Src, Syk, Card9, Bcl10, Cxcl2

Caption: Model of cyclophosphamide (CTX)‐mediated immunomodulation on the basis of genes up‐regulated by treatment. CTX treatment of tumor‐bearing mice results in the killing of proliferating cells, including tumor and host bone marrow and spleen cells. Pre‐apoptotic and dead cells release or expose danger signals such as HSP70, alarmins (defensin‐alpha‐4 and defensin‐beta‐2) and calreticulin. The latter could be recognized by the soluble pattern recognition receptors (PRRs) C1q and mannose binding lectin (MBL), thus triggering phagocytosis of apoptotic cells. The secretion of HSP70 and defensin‐beta‐2, through the activation of TLR4, may act directly on immature DC, inducing their maturation and up‐regulation of costimulatory molecules, via activation of NF‐κB. Apoptotic cells may be recognized also by membrane PRRs, such as dectin‐1, dectin‐2, DCIR and SIGNR1. After ligand binding, the C‐type lectin dectin‐1 activates the transcription factor NF‐κB through a Syk kinase‐dependent signaling pathway, leading to the induction of genes encoding proinflammatory cytokines and chemokines. Up‐regulated cytokines, including IL‐1β, IL‐2, IL‐7, IL‐15, IL‐17, IL‐21 and IFN‐γ (produced either by DC or by T cells or by stromal cells) may therefore induce Th1 and Th17 polarization and, altogether, T cell proliferation and activation (Moschella et al., 2011).
